Comparison of Proliferation and Genomic Instability Responses to WRN Silencing in Hematopoietic HL60 and TK6 Cells
Comparison of Proliferation and Genomic Instability Responses to WRN Silencing in Hematopoietic HL60 and TK6 Cells. Xuefeng Ren, et al. PLoS One. 2011;6(1):e14546. PMC3022623, F5

On the basis of this study and outside literature, a multi-step model for tumor development is proposed in WS patients and other human cell types with reduced functionalities of WRN. We speculate that either complete or partial loss of function of WRN can lead to both increased genomic instability and an increase of somatic mutation rate, which in turn can result in an increased susceptibility for the gain or loss of functions of other genes. The functional loss of WRN in combination with a deficiency in other key regulators of the cell cycle or DNA damage repair pathway may result in an accelerated conversion from pre-cancerous to cancerous cell line, thus allowing for rapid progression of tumorigenesis and cancer formation in WS patients and other diseases related to WRN deficiency.
